Hereditary Coproporphyria (HCP) (SMP0000342, PW000211)

Organism: Homo sapiens
Category: Metabolite Pathway / Disease

Reactions and transport:
1. Glycine + Succinyl-CoA => 5-Aminolevulinic acid + Carbon dioxide; catalyst: 5-aminolevulinate synthase, nonspecific, mitochondrial (ALAS1); EC 2.3.1.37; in Cytosol
2. 5-Aminolevulinic acid => Porphobilinogen + 2 Water; catalyst: Delta-aminolevulinic acid dehydratase (ALAD); EC 4.2.1.24; in Cytosol
3. 4 Porphobilinogen + Water => 4 Ammonia + Hydroxymethylbilane; catalyst: Porphobilinogen deaminase (HMBS); EC 2.5.1.61; in Cytosol
4. Hydroxymethylbilane => Uroporphyrinogen III + Water; catalyst: Uroporphyrinogen-III synthase (UROS); EC 4.2.1.75; in Cytosol
5. Uroporphyrinogen III => Uroporphyrin III; in Cytosol
6. Uroporphyrinogen III => 4 Carbon dioxide + Coproporphyrinogen III; catalyst: Uroporphyrinogen decarboxylase (UROD); EC 4.1.1.37; in Cytosol
7. Transport: Coproporphyrinogen III [Cytosol] => Coproporphyrinogen III [Mitochondrion]
8. Coproporphyrinogen III => Coproporphyrin III; in Cytosol
9. Hydroxymethylbilane => Uroporphyrinogen I; in Cytosol
10. Uroporphyrinogen I => 4 Carbon dioxide + Coproporphyrinogen I; catalyst: Uroporphyrinogen decarboxylase (UROD); EC 4.1.1.37; in Cytosol
11. Coproporphyrinogen I => Coproporphyrin I; in Cytosol
12. Uroporphyrinogen I => Uroporphyrin I; in Cytosol
13. 2 Water + 4 Fe3+ => 4 Fe2+ + 4 Hydrogen + Oxygen; catalyst: Ferritin, mitochondrial (FTMT); EC 1.16.3.1; in Mitochondrion
14. Coproporphyrinogen III + 2 Hydrogen + Oxygen => 2 Carbon dioxide + 2 Water + Protoporphyrinogen IX; catalyst: Coproporphyrinogen-III oxidase, mitochondrial (CPOX); EC 1.3.3.3; in Mitochondrion
15. 3 Oxygen + Protoporphyrinogen IX => Protoporphyrin IX + 3 Hydrogen peroxide; catalyst: Protoporphyrinogen oxidase (PPOX); EC 1.3.3.4
16. Transport: Protoporphyrin IX [Mitochondrial Matrix] => Protoporphyrin IX [Mitochondrial Inner Membrane]
17. Fe2+ + Protoporphyrin IX => 2 Hydrogen + Heme; catalyst: Ferrochelatase, mitochondrial (FECH); EC 4.99.1.1; in Mitochondrion
18. Transport: Heme [Mitochondrion] => Heme [Cytosol]
19. Transport: Heme [Mitochondrion] => Heme [Cytoplasm]; transporter: Feline leukemia virus subgroup C receptor-related protein 2 (FLVCR2)
20. Farnesyl pyrophosphate + Heme => Heme O; catalyst: Protoheme IX farnesyltransferase, mitochondrial (COX10); EC 2.5.1.-; in Cytosol
21. Heme O => Heme A; catalyst: Cytochrome c oxidase assembly protein COX15 homolog (COX15); in Mitochondrion
22. 3 Oxygen + 3 AH2 + Heme => 3 A + Fe2+ + Biliverdin + Carbon monoxide + 3 Water; catalyst: Heme oxygenase 1 (HMOX1); EC 1.14.99.3; in Cytosol
23. NAD + Biliverdin => NADH + Bilirubin; catalyst: Biliverdin reductase A (BLVRA); EC 1.3.1.24; in Cytosol
24. Bilirubin + Uridine diphosphate glucuronic acid => Uridine 5'-diphosphate + Bilirubin diglucuronide; catalyst: UDP-glucuronosyltransferase 2B11 (UGT2B11); EC 2.4.1.17; in Cytosol
25. Bilirubin diglucuronide + Water => Alcohol + Urobilinogen; catalyst: Beta-glucuronidase (GUSB); EC 3.2.1.31; in Cytosol

Linked pathways:
Glycine and Serine Metabolism (SMP0000004) via Glycine

Proteins:
5-aminolevulinate synthase, nonspecific, mitochondrial (ALAS1, P13196); Uroporphyrinogen-III synthase (UROS, P10746); UDP-glucuronosyltransferase 2B11 (UGT2B11, O75310); Porphobilinogen deaminase (HMBS, P08397); Uroporphyrinogen decarboxylase (UROD, P06132); Coproporphyrinogen-III oxidase, mitochondrial (CPOX, P36551); Feline leukemia virus subgroup C receptor-related protein 2 (FLVCR2, Q9UPI3); Biliverdin reductase A (BLVRA, P53004); Beta-glucuronidase (GUSB, P08236); Ferritin, mitochondrial (FTMT, Q8N4E7); Protoheme IX farnesyltransferase, mitochondrial (COX10, Q12887); Ferrochelatase, mitochondrial (FECH, P22830); Delta-aminolevulinic acid dehydratase (ALAD, P13716); Cytochrome c oxidase assembly protein COX15 homolog (COX15, Q7KZN9); Protoporphyrinogen oxidase (PPOX, P50336); Heme oxygenase 1 (HMOX1, P09601)

Metabolites:
5-Aminolevulinic acid; A; AH2; Alcohol; Ammonia; Bilirubin; Bilirubin diglucuronide; Biliverdin; Carbon dioxide; Carbon monoxide; Coproporphyrin I; Coproporphyrin III; Coproporphyrinogen I; Coproporphyrinogen III; Farnesyl pyrophosphate; Fe2+; Fe3+; Glycine; Heme; Heme A; Heme O; Hydrogen; Hydrogen peroxide; Hydroxymethylbilane; NAD; NADH; Oxygen; Porphobilinogen; Protoporphyrin IX; Protoporphyrinogen IX; Succinyl-CoA; Uridine 5'-diphosphate; Uridine diphosphate glucuronic acid; Urobilinogen; Uroporphyrin I; Uroporphyrin III; Uroporphyrinogen I; Uroporphyrinogen III; Water

Summary:
Hereditary coproporphyria (HCP) is a rare inborn error of metabolism (IEM) which arises from a defective gene called CPOX. This gene is responsible for mitochondrial coproporphyrinogen-III oxidase. A defect in this enzyme results in accumulation of the porphyrin precursors porphobilinogen and 5-aminolevulinic acid; increase of fecal and urinary excreation of coproporphyrins. Symptoms for this condition vary substantially, with anything from reddish-purple urine, to bouts of acute abdominal and nerve pain, to episodes of photosensitive skin eruptions so extreme that the induced scratching often leads to permanent scarring. At the present time the condition has no cure. The following are some measures which are designed to help prevent and/or regulate the above and more symptoms: a diet which is high in carbohydrates and sugars, and a balanced lifestyle which abstains from alcohol and drug use.

References:
PMID 6502649, PMID 8008008, PMID 12227458, PMID 7757079, PMID 23236641, PMID 2263504, PMID 3671094, PMID 15489334, PMID 17966070, PMID 1716854, PMID 3463993, PMID 2875434, PMID 3816774, PMID 7916736, PMID 3174619, PMID 11112350